Curated chemical-gene interactions, Comparative Toxicogenomics Database
Organism: Squalius cephalus

The compound results in decreased expression of:
- CHRM1 (PMID 9827057)

Compound: Carbaryl (MeSH D012721)
